Organism: Homo sapiens
Source: CORUM
Cell line: epithelium
Purification: coimmunoprecipitation
Reference: PMID 12725730

Subunits (3):
- PRKCI (protein kinase C iota): Protein kinase C iota type
- PARD6B (par-6 family cell polarity regulator beta): Partitioning defective 6 homolog beta
- LLGL1 (LLGL scribble cell polarity complex component 1): Lethal(2) giant larvae protein homolog 1

Complex: LLGL1-PARD6B-PRKCI complex
Experiments done in lysates of MDCK, MTD-1A, or Caco 2 cells. The results indicate that PAR-6/aPKC selectively interacts with either mLgl or PAR-3 under the control of aPKC activity to regulate epithelial cell polarity.
Synonyms: LLGL1-PAR-6B-PRKCI complex
Functions: cell-cell junction assembly; axis specification; cell junction; anisotropic cell growth
